A compound

Properties:
* Formula: C72H68Cl2N8O28
* Exact mass: 1562.3520
* Mol weight: 1564.25

Name of this compound: Teicoplanin A3-1
KEGG compound C13613

Cross-references:
* CAS: 93616-27-4
* PubChem: 853975
* ChEBI: 34999
* NIKKAJI: J358.660J
